Azoxymethane
Rodentia, Comparative Toxicogenomics Database, MeSH D001397

Azoxymethane results in increased expression of:
- PTGS2 (PMID 18444174)

Interactions in context:
- Cholic Acid promotes the reaction [Azoxymethane results in increased expression of PTGS2] (PMID 18444174)
- Ursodeoxycholic Acid inhibits the reaction [Azoxymethane results in increased expression of PTGS2] (PMID 18444174)
